Automatic matches of the figure's words to Homo sapiens gene names (unchecked): PDK1, TSC1, TSC2, PTEN, MLST8, RICTOR, DEPTOR

Caption: mTOR Signaling pathway. Activation of P13K phosphorylates phosphatidylinositol 4,5-biphosphate (PIP2) to form phosphatidylinositol-3,4,5-triphosphate (PIP3). Phosphatase and tensin homolog deleted on chromosome 10 (PTEN) regulates the function of PIP3. PIP3 prompts the activation of downstream processes such AKT, which transmits signals to effectors including mTOR complexes to enhance cellular processes. The mTORC1 is stimulated during cell activation whereby the T-cell receptor (TCR) stimulates the activation of P13K. mTORC1 comprises of three mTOR catalytic subunits, namely the regulatory associated protein of mTOR (RAPTOR), mammalian lethal with SEC13 protein 8 (MLST8), as well as the noncore components PRAS40 and DEP domain-containing mTOR-interacting protein (DEPTOR). mTORC2 comprises also of three proteins – the namely rapamycin-insensitive companion of mTOR (RICTOR), MLST8, and the mammalian stress-activated protein kinase interacting protein 1 (SIN1). Activation of mTORC2 occurs through the phosphorylation of AKT at serine-473 while that of mTORC1 when activated, phosphorylates the effectors which are major regulators of protein translation including translation-regulating factors ribosomal S6 kinase-1 (S6K-1) and eukaryote translation initiation factor 4E binding protein-1 (4EBP-1) to enhance protein synthesis.
Paper: mTOR Signaling Pathway in Cancer Targets Photodynamic Therapy In Vitro. Sandra M. Ayuk, et al. Cells. 2019 May;8(5):431. PMC6563036, F2
Pathway figure: mTOR Signaling pathway
